Caption: (a) Metabolic pathway for sucrose synthesis from fructose in early plant development. Molecules that are supposed to be abundant in the cytoplasm, such as phosphate groups, are not described. The change in the concentration of each metabolite when the PPi-degrading enzyme was knocked down was determined by structural sensitivity analysis and shown by the color of each molecule []. Red: increase, blue: decrease, gray: no change. The dotted arrow indicates an example of modification of the newly added reaction. Adding this reaction does not change the qualitative response to PPi-degrading enzyme perturbations. (b) The effect on the sucrose response when various reactions are added to the plant metabolic pathway given in . Green: The addition of these reactions does not alter the sucrose concentration response to the disruption of PPi-degrading enzyme. An arrow with arrowheads at both ends means that the result does not depend on the reaction direction or whether it is reversible reaction or not. Blue: When any of these four reactions is added, the sucrose concentration decreases by the destruction of PPi-degrading enzyme. Red: When this reaction is added, the sucrose concentration rather increases with the destruction of PPi degrading enzyme.
Paper: A structural approach to understanding enzymatic regulation of chemical reaction networks. Atsushi Mochizuki. Biochem J. 2022 Jun 17;479(11):1265-1283. PMC9246345, F4
Pathway figure: Structural sensitivity analysis of the plant metabolism system
